MNXR185582: reaction in the MetaNetX namespace

Reaction: 2 H(+) (MNXM1) + 2 Reduced-ferredoxins (MNXM681091) + O2 (MNXM735438) + 1-(9Z,12Z,15Z-octadecatrienoyl)-2-hexadecanoyl-sn-glycero-3-phospho-(1'-sn-glycerol) (MNXM9568) = 2 Oxidized-ferredoxins (MNXM588581) + 1-alpha-linolenoyl-2-(3E)-hexadecenoyl-phosphatidylglycerol (MNXM9576) + 2 H2O (WATER)
Mass and charge balanced.
Compounds:
- H(+) (MNXM1; mnx:PROTON), H, charge 1, SMILES [H+]
- Reduced-ferredoxins (MNXM681091; seedM:cpd28082), Fe2S2*8, charge 5, SMILES [*][*][Fe+2]1([*][*])S[Fe+3]([*][*])([*][*])S1
- O2 (MNXM735438; chebi:15379), O2, charge 0, SMILES O=O
- 1-(9Z,12Z,15Z-octadecatrienoyl)-2-hexadecanoyl-sn-glycero-3-phospho-(1'-sn-glycerol) (MNXM9568; slm:000040830), C40H72O10P, charge -1, SMILES CC/C=C\C/C=C\C/C=C\CCCCCCCC(=O)OC[C@H](COP(=O)([O-])OC[C@@H](O)CO)OC(=O)CCCCCCCCCCCCCCC
- Oxidized-ferredoxins (MNXM588581; seedM:cpd27757), Fe2S2*8, charge 6, SMILES [*][*][Fe+3]1([*][*])S[Fe+3]([*][*])([*][*])S1
- 1-alpha-linolenoyl-2-(3E)-hexadecenoyl-phosphatidylglycerol (MNXM9576; metacycM:CPD-2186), C40H70O10P, charge -1, SMILES CC/C=C\C/C=C\C/C=C\CCCCCCCC(=O)OC[C@H](COP(=O)([O-])OC[C@@H](O)CO)OC(=O)C/C=C/CCCCCCCCCCCC
- H2O (WATER; mnx:WATER), H2O, charge 0, SMILES [H]O[H]

The same reaction in each source database:
- ModelSEED rxn44173: O2 + 2 H+ + 1-(9Z,12Z,15Z-octadecatrienoyl)-2-hexadecanoyl-sn-glycero-3-phospho-(1'-sn-glycerol) + 2 Reduced-ferredoxins = 2 H2O + 1-(9Z,12Z,15Z-octadecatrienoyl)-2-(3E-hexadecenoyl)-sn-glycero-3-phospho-(1'-sn-glycerol) + 2 Oxidized-ferredoxins
